Text mining of the figure suggests these Homo sapiens genes: ADA, ADO, ENPP1, AR, AK1

Caption: Turnover of adenosinergic signaling pathway. Adenosinergic signaling is composed of several steps. The release of endogenous adenosine or adenosine phosphate after brain injury is mediated by direct release due to cell membrane damage, ion channels and nucleotide transporters: Maxi‐anion channels (MACs), connexin/pannexin half‐channels (Cx/Panx), and vesicle‐dependent exocytosis (Upper left). ATP and ADP signals predominantly via P2X receptors (P2XR) and P2Y receptors (P2YR) on cells within the injury microenvironment. Extracellular adenosine can either be transported into the cell by equilibrative nucleoside transporters (ENTs) and concentrative nucleoside transporter (CNTs) and activate adenosine receptor (AR)‐mediated cellular signaling (Upper right). ATP or adenosine diphosphate ribose (ADPR) can be hydrolyzed directly into AMP by ectonucleotide pyrophosphatase/phosphodiesterase 1 (ENPP1). ATP can also be hydrolyzed to AMP via ectonucleoside triphosphate diphosphohydrolase‐1 (CD39), and AMP is subsequently converted into adenosine by ecto‐5′‐nucleotidase (CD73) (lower right). In addition, intracellular AMP can be further converted into ATP by metabolic enzymes, including adenylate kinase (AK), and nucleoside diphosphate kinase (NDPK) (lower left). This figure was inspired by and conceptually adapted from Yegutkin and Boison [34]. It has been redrawn based on the described methodology and data interpretation to avoid copyright infringement
Paper: Emerging Roles of Adenosine Metabolism in Astrocytes During Brain Injury. Shu Zhu, et al. CNS Neurosci Ther. 2026 May;32(5). PMC13176781, F1
Pathway figure: Turnover of adenosinergic signaling pathway
